ERBB3 (v-erb-b2 erythroblastic leukemia viral oncogene homolog 3 (avian))
Signalling relations curated in SPIKE. Organism: Homo sapiens.

Member of: EGFR-ERBB3 (complex); RTKs (family); ERbBs (family)
Upstream: MIR205 inhibits (-) ERBB3. Luciferase activity assay [Iorio 2009, PMID 19276373] [Wu 2009, PMID 19238171]
Downstream: ERBB3 activates (+) PI3K by physical interaction, acting on PI3K - p85 [Maklad 2009, PMID 18830272]
Downstream: ERBB3 activates (+) GRB7 by physical interaction [Fiddes 1998, PMID 9516479]
Interacts with: PTK6 [PMID 16273093]; PTK2 (IP) [PMID 16189514]; FLYWCH1 (IP) [PMID 16169070]; ZAP70 [PMID 16273093]; PIK3R2 [PMID 16273093]; PIK3R1 (Y2H) [PMID 10572067, 16273093, 17145710]; PLCG1 [PMID 16273093]; CHN2 [PMID 16273093]; NCK2 [PMID 16273093]; PIK3R3 [PMID 16273093]; BCAR3 [PMID 16273093]; SHC3 [PMID 16273093]; GRB2 [PMID 16729043]; GRB7 (IP) [PMID 9516479, 16189514, 16273093]; SH2B3 [PMID 16273093]; RGS4 (IP) [PMID 16189514]; TNS3 [PMID 16273093]; TNS4 [PMID 16273093]; HCK [PMID 16273093]; NRG1 (IP) [PMID 16189514]; RASA1 [PMID 16273093]; PA2G4 (IP) [PMID 15583694, 16189514]; NCK1 [PMID 16273093]; CRKL [PMID 16273093]; FGFR1 [PMID 16273093]
Interacts with: FER [PMID 16273093]; ABL1 [PMID 16273093]; SYK [PMID 16273093]; RASA4 (IP) [PMID 16169070]; SRC [PMID 16273093]; ERBB4 (Y2H) [PMID 10572067, 17145710]; ABL2 [PMID 16273093]; RIN1 [PMID 16273093]; CSK [PMID 16729043]; CD82 (IP) [PMID 16189514]; SHC1 (IP) [PMID 9590694, 16189514, 16273093]; EGFR (Y2H) [PMID 10572067, 12648464, 17145710]; CRK [PMID 16273093]; TNS2 [PMID 16273093]; SH2D1A [PMID 16273093]; TXK [PMID 16273093]; DAPP1 [PMID 16273093]; ERBB2 (Y2H) [PMID 10572067, 17145710]; ITK [PMID 16273093]; JAK3 [PMID 16273093]; JAK2 [PMID 16273093]; DAB1 [PMID 16273093]; VAV3 [PMID 16273093]; VAV2 [PMID 16273093]; VAV1 [PMID 16273093]
Interacts with: ODF2L (Y2H) [PMID 16169070, 17145710]